# actin, alpha skeletal muscle
KEGG ortholog K10354
Symbol: ACTA1

Pathways:
* Motor proteins (map04814)
* Cytoskeleton in muscle cells (map04820)

Diseases:
* Nemaline myopathy (H00698)
* Congenital fiber type disproportion (H00701)
* Cap myopathy (H00702)
* Congenital myopathy (H01810)
* Scapulohumeroperoneal myopathy (H02721)

Functional classification:
* KEGG Orthology (KO) > Brite Hierarchies > Protein families: signaling and cellular processes > Cytoskeleton proteins
* Cytoskeleton proteins > Eukaryotic cytoskeleton proteins > Actin filaments / Microfilaments > Actins > Actins

Genes in model organisms:
* Homo sapiens (human): ACTA1
* Mus musculus (house mouse): Acta1
* Rattus norvegicus (rat): Acta1

References:
* Lindqvist J et al. Distinct underlying mechanisms of limb and respiratory muscle fiber weaknesses in nemaline myopathy. J Neuropathol Exp Neurol 72:472-81 (2013) doi:10.1097/NEN.0b013e318293b1cc
